# ThiR regulon

Organism: Halomicrobium mukohataei DSM 12286
Source: RegPrecise 3
Regulator type: Transcription factor
Regulation mode: repressor
Size: 2 genes in 2 operons
Method: comparative genomics reconstruction; positions are relative to the first gene's start codon

Regulated operons:
- thiC. Sites: TTATAATCTAGTGATAT at -30 (score 4.8); ATATAACTAGCTTATCT at -17 (score 4.3). Genes: thiC (Hmuk_2297): Thiamin biosynthesis protein ThiC.
- thi4. Site: GTACCACTAGGTTGTAT at -15 (score 5.3). Genes: thi4 (Hmuk_0002): Thiazole biosynthetic enzyme Thi4.

Biological process: Thiamine transport; Thiamine biosynthesis
Effector: Thiamine phosphate
Regulator family: [Other]
Regulator locus tag: Hmuk_1352, Hmuk_0022
Regulog: ThiR - Halobacteriales
